Upregulated redox regulation in BHD-associated kidney cancer
BHD-associated kidney cancer exhibits unique molecular characteristics and a wide variety of variants in chromatin remodeling genes. Hisashi Hasumi, et al. Hum Mol Genet. 2018 Aug 1;27(15):2712-2724. PMC6048985, F7

Upregulated redox regulation in BHD-associated kidney cancer. (A) Metabolites in pentose phosphate pathway. (B) Metabolites in glutathione synthetic pathway. Reduced GSH was not detected in normal kidney. Y-axis represents arbitrary unit of signal intensity detected in LC/MS spectrometry. Blue or red square box represents data of adjacent normal kidney (normal) or BHD-associated kidney cancer (tumor), respectively. Upper or lower edge of square box indicates upper or lower quartile, respectively. Upper or lower whisker indicates maximum or minimum of distribution, respectively. Plus indicates mean value. Line inside square box indicates median value. White dot indicates extreme data points. Welch’s two sample t-test was applied to determine whether the means of two populations are different. Free fatty acids, monoacylglycerols and acyl-carnitines.
